Pathway figure: Terpenoid backbone biosynthetic pathway
Paper: Triterpenoid Saponin Biosynthetic Pathway Profiling and Candidate Gene Mining of the Ilex asprella Root Using RNA-Seq. Xiasheng Zheng, et al. Int J Mol Sci. 2014 Apr;15(4):5970-5987. PMC4013608, F2
